Reaction: a (5Z,8Z,11Z,14Z,17Z)-eicosapentaenoyl-containing glycerolipid + 2 FERRICYTOCHROME-B5 + 2 H2O = (5Z,8Z,11Z,14Z)-eicosatetraenoyl-containing glycerolipid + 2 FERROCYTOCHROME-B5 + O2
Not balanced or not checked.
Compounds:
- a (5Z,8Z,11Z,14Z,17Z)-eicosapentaenoyl-containing glycerolipid (MNXM146698; chebi:90083), C20H29O*, charge 0, SMILES [*]C(=O)CCC/C=C\C/C=C\C/C=C\C/C=C\C/C=C\CC
- FERRICYTOCHROME-B5 (MNXM726595; seedM:cpd27029), C34H30FeN4O4*, charge -1, SMILES [*][Fe-]123N4C5=CC6=C(C=C)C(C)=C(C=C7C(C)=C(CCC(=O)[O-])C(=[N+]71)[CH+]C1=C(CCC(=O)[O-])C(C)=C(C=C4C(C=C)=C5C)N12)N63
- H2O (WATER; mnx:WATER), H2O, charge 0, SMILES [H]O[H]
- (5Z,8Z,11Z,14Z)-eicosatetraenoyl-containing glycerolipid (MNXM42488; chebi:90077), C20H31O*, charge 0, SMILES [*]C(=O)CCC/C=C\C/C=C\C/C=C\C/C=C\CCCCC
- FERROCYTOCHROME-B5 (MNXM726613; seedM:cpd27031), C34H30FeN4O4*, charge -2, SMILES [*][Fe-2]123N4C5=CC6=C(C=C)C(C)=C(C=C7C(C)=C(CCC(=O)[O-])C(=[N+]71)[CH+]C1=C(CCC(=O)[O-])C(C)=C(C=C4C(C=C)=C5C)N12)N63
- O2 (MNXM735438; chebi:15379), O2, charge 0, SMILES O=O

The same reaction in each source database:
- ModelSEED: O2 + 2 H+ + 2 FERROCYTOCHROME-B5 + CPD-17284 = 2 H2O + 2 FERRICYTOCHROME-B5 + CPD-17282

Names: arachidonate delta17 desaturase

Source identifiers: ModelSEED rxn41022
MetaNetX MNXR183808
